Pathway: osmoregulated periplasmic glucan (OPG) biosynthesis
Organism: Escherichia fergusonii (strain ATCC 35469 / DSM 13698 / CCUG 18766 / IAM 14443 / JCM 21226 / LMG 7866 / NBRC 102419 / NCTC 12128 / CDC 0568-73)

Class: Glycan metabolism

Member: Phosphoglycerol transferase I, gene mdoB (EFER_4396), UniProt B7LMY4, EC 2.7.8.20
  a phosphatidylglycerol + a membrane-derived-oligosaccharide D-glucose = a 1,2-diacyl-sn-glycerol + a membrane-derived-oligosaccharide 6-(glycerophospho)-D-glucose.
  Location: Cell inner membrane; Multi-pass membrane protein
  Function: Transfers a phosphoglycerol residue from phosphatidylglycerol to the membrane-bound nascent glucan backbones.
  Evidence for the pathway: by sequence model
Member: Glucans biosynthesis protein G, gene mdoG (EFER_1879), UniProt B7LT86
  Location: Periplasm
  Function: Involved in the biosynthesis of osmoregulated periplasmic glucans (OPGs).
  Evidence for the pathway: by sequence model
